Induction of GATA3 expression
Key event 1711, AOP-Wiki

Level of organisation: Cellular
Organ: immune system
Upstream events: Binding to estrogen receptor (ER)-α in immune cells
Downstream events: Increase of Th2 cells producing IL-4
Life stages: All life stages
Sex: Mixed

Part of:
- Binding to estrogen receptor (ER)-α in immune cells leading to exacerbation of systemic lupus erythematosus (SLE) (AOP 314, as key event)

How it works:
Naïve CD4 T cells can differentiate into several different types of T helpers, and Th2 cells, capable of producing IL-4, IL-5 and IL-13, are involved in humoral immunity against extracellular pathogens and in the induction of asthma and other allergic diseases. It was reported that GATA-3 promotes Th2 responses through three different mechanisms (Zhu J. 2006). Cell fate determination in each lineage requires at least two types of transcription factors: the master regulators (GATA3) as well as the signal transducers and activator of transcription (STAT) proteins (Zhu J. 2010). A direct role in bridging distant regulatory elements has been demonstrated for GATA3 at Th2 cytokine loci (Spilianakis and Flavell, 2004). GATA3 is the Th2 master regulator (Zhu J．2010, Sung-Yun. 2004, Zhu J. 2004, Zheng W. 1997, Zhang DH. 1997), but it also plays important roles in multiple steps of CD4 T cell development (Ho IC. 2009). GATA3 can act as pioneer factors by initiating local chromatin opening and allowing the recruitment of other transcription factors to regulatory elements (Spilianakis and Flavell, 2004). Th2 differentiation is completely abolished both in vitro and in vivo when GATA3 is conditionally deleted in peripheral CD4 T cells (Zhu J. 2004, Pai SY. 2004). GATA-3 mRNA expression also increased in patients with SLE, compared with the healthy control groups (Zheng H. 2015, Sonia GR. 2012).

How it is measured or detected:
GATA3 mRNA in CD4 T cells can be detected by Real-time PCR (RT-PCR) (Lambert KC. 2005, Kurata H. 1999, Zhu J. 2001).

Taxonomic applicability:
Involvement of GATA3 in Th2 cell development through ER is common in humans, rodents, and other mammalian species (Ho IC. 2009). protein sequence conservation between all six vertebrate members (mouse, human, dog, cow, armadillo, capuchin and opossum) identifies GATA3 as having the highest sequence similarity with both its GATA paralogs and orthologs, suggesting that it may be closest to the ancestral mammalian GATA factor (Tremblay M. 2018).

References:
- Zhu J, Yamane H, Paul WE. Differentiation of effector CD4 T cell populations. Annu Rev Immunol. 2010; 28:445-89.
- Spilianakis CG & Flavell RA, Long-range intrachromosomal interactions in the T helper type 2 cytokine locus. Nature Immunology. 2004; 5: 1017-1027.
- Zhu J, Paul WE. Peripheral CD4 T cell differentiation regulated by networks of cytokines and transcription factors. Immunol Rev. 2010; 238(1):247-62.
- Sung-Yun, Morgan L. T. I-Cheng H. (2004). GATA-3 deficiency abrogates the development and maintenance of T helper type 2 cells. Proceedings of the National Academy of Sciences. 101 (7): 1993-1998.
- Zhu J, Min B, Paul WE, et al. Conditional deletion of Gata3 shows its essential function in T(H)1-T(H)2 responses. Nat Immunol. 2004;5(11):1157-65.
- Zheng W, Flavell RA. The transcription factor GATA-3 is necessary and sufficient for Th2 cytokine gene expression in CD4 T cells. Cell. 1997. 16;89(4):587-96.
- Zhang DH, Cohn L, Ray P, Bottomly K, Ray A. Transcription factor GATA-3 is differentially expressed in murine Th1 and Th2 cells and controls Th2-specific expression of the interleukin-5 gene. J Biol Chem. 1997. 22;272(34):21597-603.
- Ho IC, Tai TS, Pai SY. GATA3 and the T-cell lineage: essential functions before and after Thelper-2-cell differentiation. Nat Rev Immunol. 2009;9(2):125-35.
- Zheng H, Guo X, Zhu Y, et al., Distinct role of Tim-3 in systemic lupus erythematosus and clear cell renal cell carcinoma. Int J Clin Exp Med 2015;8(5):7029-7038.
- Sonia GR, et al. Altered AKT1 and MAPK1 Gene Expression on Peripheral Blood Mononuclear Cells and Correlation with T-Helper-Transcription Factors in Systemic Lupus Erythematosus Patients. Mediators of Inflammation 2012, Article ID 495934
- Lambert KC, Curran EM, et al. Estrogen receptor alpha (ERalpha) deficiency in macrophages results in increased stimulation of CD4+ T cells while 17beta-estradiol acts through ERalpha to increase IL-4 and GATA-3 expression in CD4+ T cells independent of antigen presentation. J Immunol. 2005; 175(9): 5716-23.
- Kurata, H., Lee, H. J., O’Garra, A. and Arai, N. (1999). Ectopic expression of activated STAT6 induces the expression of Th2-specific cytokines and transcription factors in developing Th1 cells. Immunity 11: 677-688.
- Zhu, J., Guo, L., Watson, C. J., Hu-Li, J. and Paul, W. E. (2001). STAT6 is necessary and sufficient for IL-4's role in Th2 differentiation and cell expansion. The Journal of Immunology 166(12): 7276-7281.
- Tremblay M, GATA transcription factors in development and disease. 2018; 22:145(20).
- Guo H, Liu T, Ling F, et al. Bisphenol A in combination with TNF-alpha selectively induces Th2 cell-promoting dendritic cells in vitro with an estrogen-like activity. Cell Mol Immunol. 2010;7(3):227-34.